Curated chemical-gene interactions, Comparative Toxicogenomics Database
Organism: Homo sapiens

The compound results in decreased phosphorylation of protein:
- AKT1S1, CASP9, GSK3B (PMID 24978597)
- AKT1 (PMID 31445927)

The compound results in decreased activity of protein:
- AKT1, AKT2, AKT3 (PMID 24978597)

The compound affects the susceptibility to protein:
- FAS (PMID 31445927)

The compound results in increased susceptibility to protein:
- TNF (PMID 31445927)

Interactions in context:
- the compound results in decreased phosphorylation of and affects the localization of FOXO3 protein (PMID 24978597)

Effects on cell and tissue processes:
- [the compound affects the susceptibility to FAS protein] which affects cellular metabolic process, in Hep G2 Cells (PMID 31445927)
- [the compound results in increased susceptibility to TNF protein] which results in decreased cellular metabolic process, in Hep G2 Cells (PMID 31445927)
- the compound promotes the reaction [trametinib results in increased negative regulation of cell population proliferation], in Pancreas, Cell Line, Tumor (PMID 24978597)
- the compound results in increased negative regulation of cell population proliferation, in Cell Line, Tumor (PMID 24978597)
- the compound affects regulation of mitotic cell cycle, in Breast, Cell Line, Tumor (PMID 24978597)
- the compound affects regulation of mitotic cell cycle, in Prostate, Cell Line, Tumor (PMID 24978597)
- the compound affects regulation of protein kinase B signaling, in Breast, Cell Line, Tumor (PMID 24978597)
- the compound affects regulation of protein kinase B signaling, in Prostate, Cell Line, Tumor (PMID 24978597)

Compound: GSK2141795 (MeSH C000595149)
